Left side:
- D-arginine [D-argininium(1+)]: CHEBI:32689; formula C6H15N4O2, charge 1; SMILES NC(=[NH2+])NCCC[C@@H]([NH3+])C(=O)[O-]
- A [hydrogen acceptor]: CHEBI:13193; formula R, charge 0; SMILES *
Right side:
- iminoarginine [iminoarginine(1+)]: CHEBI:83439; formula C6H13N4O2, charge 1; SMILES NC(=[NH2+])NCCCC(=[NH2+])C(=O)[O-]
- AH2 [hydrogen donor]: CHEBI:17499; formula H2R, charge 0; SMILES [H]*[H]
Reaction SMILES (left to right): NC(=[NH2+])NCCC[C@@H]([NH3+])C(=O)[O-].*>>NC(=[NH2+])NCCCC(=[NH2+])C(=O)[O-].[H]*[H]
Status: approved, chemically balanced.

Literature: PMID:19139398, PMID:21707047, PMID:20932054, PMID:21999550, PMID:20809650, PMID:3141581

These participants make up RHEA:43580: D-arginine + A = iminoarginine + AH2
Cross-references: MetaCyc RXN-15849; KEGG R11016
Comment: RHEA:43580 part of RHEA:43572
